RABEP1
Organism: Homo sapiens

Complexes listed under this subunit:
- RABEP1 x2, RABGEF1 [KEGG-MEDICUS, PDB; PDB:4n3z, PDB:4n3y]
- Rab5 GDP/GTP exchange factor complex: RABEP1, KCTD7, RABGEF1 [Compleat; PMID 9323142]